MMRN2
Organism: Homo sapiens
Protein name: Multimerin-2

Receptors in cell-cell communication lists:
- CD248 (Endosialin): listed by ConnectomeDB2025, ICELLNET v2, LIANA consensus, NicheNet v2, connectomeDB2020; secreted ligand; inferred from the human pair; PMID 28671670
- CD93 (Complement component C1q receptor): listed by ConnectomeDB2025, ICELLNET v2, LIANA consensus, NicheNet v2, connectomeDB2020; secreted ligand; PMID 28671670, 28912033
- CLEC14A (C-type lectin domain family 14 member A): listed by ConnectomeDB2025, ICELLNET v2, LIANA consensus, NicheNet v2, connectomeDB2020; secreted ligand; PMID 28671670